Organism: Homo sapiens
EC: 1.3.1.90
General function: Involved in catalytic activity
Specific function: Catalyzes the synthesis of dihydrouridine, a modified base found in the D-loop of most tRNAs
Domains: Dus (PF01207)

Associated metabolites:
FAD; 5,6-Dihydrouridine

Gene Ontology:
Function: trna dihydrouridine synthase activity; oxidoreductase activity, acting on the ch-ch group of donors; fad or fadh2 binding; oxidoreductase activity; adenyl nucleotide binding; purine nucleoside binding; nucleoside binding; catalytic activity; binding
Process: trna processing; trna metabolic process; ncrna metabolic process; rna metabolic process; metabolic process; cellular macromolecule metabolic process; macromolecule metabolic process; oxidation reduction

References:
PMID 14702039, PMID 15489334

Protein: tRNA-dihydrouridine synthase 4-like (gene DUS4L, UniProt O95620, HMDBP08268, locus 7q22-q31); also called pp35